a trans-docos-2-enoyl-[acp] (cpd28636) in ModelSEED biochemistry

formula C36H66N3O9PR2S, charge 0; SMILES *[NH2+][C@@H](COP(=O)([O-])OCC(C)(C)[C@@H](O)C(=O)NCCC(=O)NCCSC(=O)/C=C/CCCCCCCCCCCCCCCCCCC)C(*)=O

Synonyms: a (2E)-docos-2-enoyl-[acp]; trans-delta2-behenoyl-ACPs

MetaCyc trans-delta2-behenoyl-ACPs

Formed in:
- R-3-hydroxybehenoyl-ACPs <=> H2O + a trans-docos-2-enoyl-[acp] (rxn26634)
Consumed in:
- a trans-docos-2-enoyl-[acp] <=> a cis-docos-3-enoyl-[acp] (rxn26618)
- NADH + H+ + a trans-docos-2-enoyl-[acp] <=> NAD + Behenoyl-ACPs (rxn26669, EC 2.3.1.-)